hsa-miR-506
Organism: Homo sapiens
Identifier: MIMAT0002878

Regulation collected from pathway and interaction resources:
1. MAFB (Transcription factor MafB) represses transcription of hsa-miR-506 [TransmiR; PMID 27542202]
2. NFKB1 (Nuclear factor NF-kappa-B p105 subunit) represses transcription of hsa-miR-506 [TransmiR; PMID 23717581]
3. STAT4 (Signal transducer and activator of transcription 4) represses transcription of hsa-miR-506 [TransmiR; PMID 27542202]
4. TP53 (Cellular tumor antigen p53) induces transcription of hsa-miR-506 [TransmiR; PMID 24469051]